# solute carrier family 39 (zinc transporter), member 5
KEGG ortholog K14711
Symbol: SLC39A5, ZIP5

[Pathways]
- Alzheimer disease (map05010)
- Parkinson disease (map05012)

[Diseases]
- Myopia (H02041)

[Functional classification]
- KEGG Orthology (KO) > Brite Hierarchies > Protein families: signaling and cellular processes > Transporters
- Transporters > Solute carrier family (SLC) > SLC39: Metal ion transporter

[Genes in model organisms]
- Homo sapiens (human): SLC39A5
- Mus musculus (house mouse): Slc39a5
- Drosophila melanogaster (fruit fly): Zip71B
- Rattus norvegicus (rat): Slc39a5
- Danio rerio (zebrafish): slc39a5

[Cross-references]
- GO: 0005385
- TC: 2.A.5.4.10

[References]
- Wang F et al. The mammalian Zip5 protein is a zinc transporter that localizes to the basolateral surface of polarized cells. J Biol Chem 279:51433-41 (2004) doi:10.1074/jbc.M408361200
